Pathway figure: Overview of the Leloir pathway (A) and GNB/LNB pathway (B) in Bifidobacterium bifidum
Paper: Unraveling the Leloir Pathway of Bifidobacterium bifidum: Significance of the Uridylyltransferases. Frederik De Bruyn, et al. Appl Environ Microbiol. 2013 Nov;79(22):7028-7035. PMC3811521, F2

Caption: Overview of the Leloir pathway (A) and GNB/LNB pathway (B) in Bifidobacterium bifidum. LNBP, NahK, GalT2, and GalE2 are encoded in the same gene cluster (). In contrast, the classic Leloir pathway (A) is encoded by scattered genes, and evidence is lacking for the existence of metabolic crossover between both pathways. Gene locus tags of the corresponding enzymes are listed in .
